Biosynthesis of Pyrazofurin in Streptomyces candidus

Organism: Streptomyces candidus (NCBI taxon 67283)
Biosynthetic class: other
Locus: MN305320.1, positions 67514-90882. Evidence linking the locus to the compound: Enzymatic assays
Annotation: completeness unknown, quality questionable.

Compounds
- Pyrazofurin: also called Pyrazomycin; C9H13N3O6, 259.0804 Da; class Nucleoside; SMILES NC(=O)C1=C(O)C([C@@H]2O[C@H](CO)[C@@H](O)[C@H]2O)=N[NH]1; structure evidence: NMR [doi:10.1002/anie.201910356]; NMR [doi:10.1002/cbic.201900449]; database ids npatlas:NPA033439, chemspider:10570780, pubchem:135413551, chembl:CHEMBL2105330

Genes, in cluster order
- QER90992.1 (476 aa, - strand): pyfT. predicted role: biosynthetic, additional
- QER90993.1 (220 aa, + strand): pyfS. predicted role: biosynthetic, additional
- QER90994.1 (118 aa, + strand): pyfR. predicted role: biosynthetic, additional; domains MannoseP_isomer
- QER90995.1 (334 aa, - strand): pyfQ
- QER90996.1 (345 aa, - strand): pyfP
- QER90997.1 (540 aa, - strand): pyfO. predicted role: biosynthetic, additional; domains DAO
- QER90998.1 (310 aa, + strand): pyfN
- QER90999.1 (444 aa, + strand): pyfM. predicted role: biosynthetic, additional
- QER91000.1 (258 aa, + strand): pyfL
- QER91001.1 (351 aa, - strand): pyfK. predicted role: biosynthetic, additional; domains DAO
- QER91002.1 (413 aa, + strand): pyfJ. predicted role: biosynthetic, additional; domains ATP-grasp
- QER91003.1 (400 aa, + strand): pyfI
- QER91004.1 (437 aa, + strand): pyfH. predicted role: biosynthetic, additional
- QER91005.1 (668 aa, + strand): pyfG. predicted role: biosynthetic, additional; domains MannoseP_isomer, MetRS-like
- QER91006.1 (250 aa, + strand): pyfF
- QER91007.1 (233 aa, + strand): pyfE. predicted role: biosynthetic, additional; domain order PKS_KR
- QER91008.1 (260 aa, + strand): pyfD. predicted role: biosynthetic, additional
- QER91009.1 (284 aa, + strand): pyfC
- QER91010.1 (407 aa, + strand): pyfB
- QER91011.1 (387 aa, - strand): pyfA

References: doi:10.1002/cbic.201900449, PMID 31518483, doi:10.1002/anie.201910356, PMID 31676476, doi:10.1128/AEM.01971-19